Organism: Homo sapiens

Complexes listed under this subunit:
HDAC4, [this subunit] [PDB; PDB:3uzd]
TH x4, [this subunit] x4 [PDB; PDB:4j6s]
CFTR x3, [this subunit] x6 [PDB; PDB:5d3e]
[this subunit] x4, DAPK2 x4 [PDB; PDB:7a6r, PDB:7a6y]
[this subunit] x4, NEDD4L x4 [PDB; PDB:6zbt, PDB:6zc9]
[this subunit] x4, CAMKK2 x4 [PDB; PDB:6fel, PDB:6y4k, PDB:6y6b]
[this subunit] x6 [PDB; PDB:6byl, PDB:6bzd, PDB:6a5s, PDB:6byj, PDB:2b05]
CASP2 x8, [this subunit] x8 [PDB; PDB:6sad, PDB:6s9k, PDB:6gkg, PDB:6gkf]
14-3-3 gamma-CXCR2 complex, unstimulated: CXCR2, [this subunit] [CORUM; PMID 21876773]

Subunit: YWHAG